Organism: Homo sapiens
Source: Surfaceome, functional category of intercellular communication
Parent category: receptor

Members (19):
- OR10D3, OR10D4P, OR10J6P, OR13C6P, OR14L1, OR1F2P, OR2B3, OR2B8, OR2I1, OR2W6P, OR4A4P, OR4A8, OR51H1, OR52L2P, OR52P1, OR56A5, OR56B2, OR7A2P, OR9A1P

Category: putativeolfr